Module: Dihydrokalafungin biosynthesis, octaketide => dihydrokalafungin
KEGG module M00779
Class: Pathway modules > Biosynthesis of terpenoids and polyketides > Type II polyketide biosynthesis

## Reaction steps
Step 1: Octaketide bicyclic intermediate => (S)-Chiral alcohol. Octaketide bicyclic intermediate + NADPH + H+ <=> (S)-Chiral alcohol + NADP+ (R09306, EC 1.1.1.-); catalysed by ketoreductase RED1 (actVI1, RED1, K05556).
Step 2: (S)-Chiral alcohol => (S)-Hemiketal. (S)-Chiral alcohol <=> (S)-Hemiketal (R09307); catalysed by ketoreductase RED1 (actVI1, RED1, K05556).
Step 3: (S)-Hemiketal => (S)-DNPA. (S)-Hemiketal <=> (S)-DNPA + H2O (R09308, EC 4.2.1.-); catalysed by ketoreductase RED1 (actVI1, RED1, K05556), actinorhodin biosynthesis protein ActVIA (actVIA, K14626), dehydratase (actVI3, K14627).
Step 4: (S)-DNPA => 6-Deoxydihydrokalafungin. (S)-DNPA <=> 6-Deoxydihydrokalafungin (R06695); catalysed by enoyl reductase (actVI2, K14628), enoyl reductase (actVI4, K14629).
Step 5: 6-Deoxydihydrokalafungin => Dihydrokalafungin. 6-Deoxydihydrokalafungin + Reduced FMN + Oxygen <=> Dihydrokalafungin + FMN + H2O (R09314, EC 1.14.14.-); then Reduced FMN + NAD+ <=> FMN + NADH + H+ (R05705, EC 1.5.1.36, 1.5.1.39, 1.5.1.41); then 6-Deoxydihydrokalafungin + Oxygen <=> Dihydrokalafungin + H2O (R06696); catalysed by two-component flavin-dependent monooxygenase (actVA5, K14630), flavin reductase ActVB (actVB, K14631), C-6 monooxygenase (actVA6, K14632).

## Required orthologs, block by block
Step 1: ketoreductase RED1 (actVI1, RED1, K05556)
Step 2: actinorhodin biosynthesis protein ActVIA (actVIA, K14626) or dehydratase (actVI3, K14627)
Step 3: enoyl reductase (actVI2, K14628) or enoyl reductase (actVI4, K14629)
Step 4: [complex of two-component flavin-dependent monooxygenase (actVA5, K14630) + flavin reductase ActVB (actVB, K14631)] or C-6 monooxygenase (actVA6, K14632)

## Logical definition
K05556 (K14626,K14627) (K14628,K14629) (K14630+K14631,K14632)

## Organisms with the complete set
  3 genomes: Bacteria 3
  Including Streptomyces coelicolor, Streptomyces lividans, Streptomyces cyaneochromogenes

## Pathways
  Biosynthesis of type II polyketide products (map01057)
  Metabolic pathways (map01100)
  Biosynthesis of secondary metabolites (map01110)
